MNXR118489: apyrase

Reaction: 2 H(+) (MNXM1) + a nucleoside 5'-phosphate (MNXM737907) + 2 phosphate (MNXM9) = a nucleoside triphosphate (MNXM729014) + 2 H2O (WATER)
Mass and charge balanced.
Compounds:
- H(+) (MNXM1; mnx:PROTON), H, charge 1, SMILES [H+]
- a nucleoside 5'-phosphate (MNXM737907; chebi:57867), C5H7O6P*2, charge -2, SMILES [*][C@@H]1[C@H](O)[C@@H](COP(=O)([O-])[O-])O[C@H]1[*]
- phosphate (MNXM9; chebi:43474), HO4P, charge -2, SMILES [H]OP(=O)([O-])[O-]
- a nucleoside triphosphate (MNXM729014; metacycM:Nucleoside-Triphosphates), C5H7O12P3*2, charge -4, SMILES [*][C@@H]1[C@H](O)[C@@H](COP(=O)([O-])OP(=O)([O-])OP(=O)([O-])[O-])O[C@H]1[*]
- H2O (WATER; mnx:WATER), H2O, charge 0, SMILES [H]O[H]
EC numbers: 3.6.1.5 (apyrase)

The same reaction in each source database:
- MetaCyc RXN-14024: a nucleoside triphosphate + 2 H2O => a nucleoside 5'-monophosphate + 2 phosphate + 2 H+
